Reactive Oxygen Species
Spodoptera exigua, Comparative Toxicogenomics Database, MeSH D017382

Interactions in context:
- CNC protein inhibits the reaction [[Acetylcysteine results in decreased abundance of Reactive Oxygen Species] inhibits the reaction [chlorantranilipole results in increased expression of GSTE6 mRNA]] (PMID 30857628)
- CNC protein inhibits the reaction [[Acetylcysteine results in decreased abundance of Reactive Oxygen Species] inhibits the reaction [Chlorpyrifos results in increased expression of GSTE6 mRNA]] (PMID 30857628)
- CNC protein inhibits the reaction [[Acetylcysteine results in decreased abundance of Reactive Oxygen Species] inhibits the reaction [cyhalothrin results in increased expression of GSTE6 mRNA]] (PMID 30857628)
- [Acetylcysteine results in decreased abundance of Reactive Oxygen Species] inhibits the reaction [chlorantranilipole results in increased expression of GSTE6 mRNA] (PMID 30857628)
- [Acetylcysteine results in decreased abundance of Reactive Oxygen Species] inhibits the reaction [Chlorpyrifos results in increased expression of GSTE6 mRNA] (PMID 30857628)
- [Acetylcysteine results in decreased abundance of Reactive Oxygen Species] inhibits the reaction [cyhalothrin results in increased expression of GSTE6 mRNA] (PMID 30857628)
